4-aminobenzhydrazide
Mus musculus, Comparative Toxicogenomics Database, MeSH C034343

Interactions in context:
- 4-aminobenzhydrazide inhibits the reaction [Tobacco Smoke Pollution results in increased activity of MPO protein] (PMID 32726580)
